Organism: Pseudomonas aeruginosa LESB58
EC: 4.3.2.1

Reactions catalysed:
Argininosuccinic acid => Fumaric acid + L-Arginine

Enzyme or complex: argininosuccinate lyase (Argininosuccinate lyase, argH, UniProt B7V5F3)